Organism: Pseudomonas aeruginosa PAO1
Location: Cytoplasmic
General function: regulation of transcription, DNA-templated
Specific function: sequence-specific DNA binding transcription factor activity, sequence-specific DNA binding, DNA binding

## Gene Ontology
Function: sequence-specific DNA binding transcription factor activity; sequence-specific DNA binding; DNA binding
Process: regulation of transcription, DNA-templated

Protein: probable transcriptional regulator (PA1235)